EC 2.4.1.120: sinapate 1-glucosyltransferase (BRENDA)
Reaction: UDP-alpha-glucose + sinapate = UDP + 1-O-sinapoyl-beta-D-glucose
Class: Transferases > Glycosyltransferases > Hexosyltransferases
Synonyms: BnSGT1, Glucosyltransferase, uridine diphosphoglucose-sinapate, HCA-GT, More, SGT, sinapic acid:UDPG glucosyltransferase, UDP-Glc:B. napus sinapate glucosyltransferase, UDP-glucose:B. napus sinapate glucosyltransferase, UDP-glucose:sinapate glucosyltransferase, UDP-glucose:sinapate glucosyltransferase,, UDP-glucose:sinapic acid glucosyltransferase, UDPglucose:sinapic acid glucosyltransferase, UGT84A9, Uridine 5'-diphosphoglucose-hydroxycinnamic acid acylglucosyltransferase, uridine 5'-diphosphoglucose:hydroxycinnamic acid acylglucosyltransferase
KEGG pathways: Biosynthesis of secondary metabolites; Phenylpropanoid biosynthesis
MetaCyc pathways: benzoyl-beta-D-glucopyranose biosynthesis; cinnamate esters biosynthesis; des-methyl avenacin A-1 biosynthesis; sinapate ester biosynthesis

Mock, H.P.; Strack, D. Energetics of the uridine 5'-diphosphoglucose:hydroxycinnamic acid acyl-glucosyltransferase reaction (1993), Phytochemistry, 32, 575-579.
Organisms: Raphanus sativus
Reaction and mechanism: UDP-alpha-D-glucose + sinapate = UDP + 1-O-sinapoyl-beta-D-glucose (sequential mechanism)
Substrates and products: UDP-alpha-D-glucose + sinapic acid <=> UDP + 1-O-sinapoyl-beta-D-glucose
Source tissue: seedling
Purification: partial

Strack, D. Enzymatic synthesis of 1-sinapoylglucose from free sinapic acid and UDP-glucose by a cell-free system from Raphanus saticus seedlings (1979), Z. Naturforsch. C, 35, 204-208.
Organisms: Raphanus sativus
Natural substrates and products: UDP-alpha-D-glucose + sinapic acid <=> UDP + 1-O-sinapoyl-beta-D-glucose (detoxification of sinapic acid and activation of sinapic acid for the subsequent sinapoyltransferase reaction leading to sinapoylmalate)
Substrates and products: UDP-alpha-D-glucose + 3,5-dihydroxybenzoic acid -> UDP + 1-O-(3,5-dihydroxybenzoyl)-beta-D-glucose (5% of activity compared to sinapic acid); UDP-alpha-D-glucose + 4-coumaric acid -> UDP + 1-O-(4-coumaroyl)-beta-D-glucose (40% of activity compared to sinapic acid); UDP-alpha-D-glucose + 4-hydroxybenzoic acid -> UDP + 1-O-(4-hydroxybenzoyl)-beta-D-glucose (31% of activity compared to sinapic acid); UDP-alpha-D-glucose + anthranilic acid -> UDP + 1-O-anthraniloyl-beta-D-glucose (31% of activity compared to sinapic acid); UDP-alpha-D-glucose + benzoic acid -> UDP + 1-O-benzoyl-beta-D-glucose (39% of activity compared to sinapic acid); UDP-alpha-D-glucose + caffeic acid -> UDP + 1-O-caffeoyl-beta-D-glucose (38% of activity compared to sinapic acid); UDP-alpha-D-glucose + cinnamic acid -> UDP + 1-O-cinnamoyl-beta-D-glucose (16% of activity compared to sinapic acid); UDP-alpha-D-glucose + sinapic acid <=> UDP + 1-O-sinapoyl-beta-D-glucose; UDP-alpha-D-glucose + syringic acid -> UDP + 1-O-syringoyl-beta-D-glucose (35% of activity compared to sinapic acid); UDP-alpha-D-glucose + vanillic acid -> UDP + 1-O-vanilloyl-beta-D-glucose (36% of activity compared to sinapic acid); UDPalpha-D-glucose + ferulic acid -> UDP + 1-O-feruloyl-beta-D-glucose (38% of activity compared to sinapic acid)
Activators (+): 2-mercaptoethanol (stimulation); dithiothreitol (10 mM, 3fold stimulation); SH-group required
Inhibitors (-): PCMB (100% inhibition at 1 mM, activity can be restored up to 50% by addition of 10 mM dithiothreitol, 24% inhibition at 0.1 mM, activity can be completely restored by 10 mM dithiothreitol); UDP (strong)
Source tissue: seedling
pH optimum: 7
Temperature optimum: 40 °C
Temperature range: 25-45 °C (25°C: 50% of maximal activity, 45°C: 80% of maximal activity)

Nurmann, G.; Strack, D. Formation of 1-sinapoylglucose by UDP-glucose: sinapic acid glucosyltransferase from cotyledons of Raphanus sativus (1981), Z. Pflanzenphysiol., 102, 11-17.
Organisms: Raphanus sativus
Natural substrates and products: UDP-alpha-D-glucose + sinapic acid <=> UDP + 1-O-sinapoyl-beta-D-glucose
Substrates and products: dTDP-alpha-D-glucose + sinapic acid -> dTDP + 1-O-sinapoyl-beta-D-glucose
Activators (+): SH-group required
KM: 0.03 mM for Sinapic acid; 0.055 mM for UDPglucose
Specific activity: 0.0094 µmol/min/mg (reaction with sinapic acid)
Source tissue: seedling
pH optimum: 5.8 (potassium phosphate buffer); 6 (MES buffer)
pH range: 5-7 (pH 5.0: 85% of maximal activity, pH 7.0: 63% of maximal activity)
Storage: 4°C, 8 days, 23% loss of activity; enzyme is less stable at -20°C than at 4°C
Purification: partial

Wang, S.X.; Ellis, B.E. Enzymology of UDP-glucose:sinapic acid glucosyltransferase from Brassica napus (1998), Phytochemistry, 49, 307-318.
Organisms: Brassica napus
Reaction and mechanism: UDP-alpha-D-glucose + sinapate = UDP + 1-O-sinapoyl-beta-D-glucose (mechanism fits a random bi bi model)
Substrates and products: dTDP-alpha-D-glucose + sinapic acid <=> dTDP + 1-O-sinapoyl-beta-D-glucose (96% of the activity with UDPglucose); UDP-alpha-D-glucose + 4-coumaric acid -> UDP + 1-O-(4-coumaroyl)-beta-D-glucose (21% of the activity with sinapic acid); UDP-alpha-D-glucose + 5-hydroxyferulic acid -> UDP + 1 O-(5-hydroxyferuloyl)-beta-D-glucose (39% of the activity with sinapic acid); UDP-alpha-D-glucose + caffeic acid -> UDP + 1-O-caffeoyl-beta-D-glucose (14% of the activity with sinapic acid); UDP-alpha-D-glucose + cinnamic acid -> UDP + 1-O-cinnamoyl-beta-D-glucose (24% of the activity with sinapic acid); UDP-alpha-D-glucose + sinapic acid <=> UDP + 1-O-sinapoyl-beta-D-glucose; UDP-alpha-D-glucose + syringic acid -> UDP + 1-O-syringoyl-beta-D-glucose (10% of the activity with sinapic acid); UDPalpha-D-glucose + ferulic acid -> UDP + 1-O-feruloyl-beta-D-glucose (77% of the activity with sinapid acid)
Metals and ions: Mg2+ (modest stimulation); Mn2+ (modest stimulation)
Inhibitors (-): Cu2+; Hg2+; p-hydroxymercuribenzoate; TDP; UDP; UDPmannose (weak inhibition); UDPxylose (weak inhibition); Zn2+
KM: 0.16 mM for Sinapic acid; 2.4 mM for UDPglucose
Localisation: cytosol
Source tissue: seedling
Molecular weight: 42000 Da (gel filtration)
pH optimum: 6 (MES buffer)
pH range: 4.5-8.5 (no activity detected below pH 4.5 and above pH 8.5)
Temperature optimum: 32 °C
Temperature range: 32-50 °C (32°C: maximal activity, 50°C: no activity above)
Thermal stability: 4 °C (2 d, less than 10% loss of activity); 25 °C (24 h more than 90% loss of activity)
Storage: -20°C, litte loss of activity after 1 month; 4°C, less than 10% loss of activity after 2 d, more than 90% loss of activity after 1 month

Baumert, A.; Milkowski, C.; Schmidt, J.; Nimtz, M.; Wray, V.; Strack, D. Formation of a complex pattern of sinapate esters in Brassica napus seeds, catalyzed by enzymes of a serine carboxypeptidase-like acyltransferase family? (2005), Phytochemistry, 66, 1334-1345.
Organisms: Brassica napus
Protein: var. napus cv. Drakkar
Natural substrates and products: UDP-alpha-D-glucose + sinapate -> UDP + 1-O-sinapoyl-beta-D-glucose (one of the key enzymes in sinapate ester biosynthesis, sinapate ester content and pattern in seeds, overview)
Substrates and products: UDP-alpha-D-glucose + sinapate -> UDP + 1-O-sinapoyl-beta-D-glucose
Source tissue: cotyledon; seed; seedling
Variants: construction of a stable seed-specific suppressed transgenic Brassica napus strain with highly reduced enzyme activity by dsRNAi-based gene silencing, utilization of the Agrobacterium tumefaciens infection system, analysis of sinapate ester pattern, 80% reduction of sinapate ester content, 72% reduced sinapine content
Names used: BnSGT1; enzyme belongs to the serine carboxypeptidase-like family of acyltransferases

Milkowski, C.; Baumert, A.; Schmidt, D.; Nehlin, L.; Strack, D. Molecular regulation of sinapate ester metabolism in Brassica napus: expression of genes, properties of the encoded proteins and correlation of enzyme activities with metabolite accumulation (2004), Plant J., 38, 80-92.
Organisms: Brassica napus
Protein: BnaC05g30670D (Q9FYU7)
Reaction and mechanism: UDP-alpha-D-glucose + sinapate = UDP + 1-O-sinapoyl-beta-D-glucose (random bi bi mechanism)
Natural substrates and products: UDP-alpha-D-glucose + sinapate -> UDP + 1-O-sinapoyl-beta-D-glucose (regulation of the sinapate ester metabolism, enzyme expression is restricted to developing seeds, where it is involved in accumulation kinetics of corresponding metabolites)
Substrates and products: UDP-alpha-D-glucose + 4-coumarate -> UDP + 1-O-(4-coumaroyl)-beta-D-glucose (recombinant enzyme, 2% efficiency compared to sinapate); UDP-alpha-D-glucose + ferulate -> UDP + 1-O-feruloyl-beta-D-glucose (recombinant enzyme, 4% efficiency compared to sinapate); UDP-alpha-D-glucose + sinapate -> UDP + 1-O-sinapoyl-beta-D-glucose (recombinant enzyme, best substrate); UDP-glucose + caffeate -> UDP + 1-caffeoyl-D-glucose (recombinant enzyme, 1% efficiency compared to sinapate)
KM: kinetic data for unpurified enzyme in crude protein extract of Escherichia coli expressing the recombinant enzyme; 0.72 mM for sinapate; 1 mM for UDP-glucose; 1.7 mM for ferulate; 2.3 mM for caffeate; 3.6 mM for 4-coumarate
Source tissue: expression analysis during seed development, accumulation of BnSGT1 transcripts and sinapate esters at early cotyledonary stages, overview; seed (transcription levels increase throughout early stages of seed development until the early- and mid-cotyledonary stage, and stays constant in later stages); seedling (highest expression level at age of 2 days, followed by a dramatic decrease)
Post-translational modification: glycoprotein (enzyme is putatively N-glycosylated in the Golgi apparatus); proteolytic modification (enzyme contains a signal peptide, cleavage probably after residue D19)
Subunits: x * 55970, unmodified enzyme, amino acid sequence calculation, x * 50270, mature enzyme, amino acid sequence calculation
Molecular weight: 50270 Da (x * 55970, unmodified enzyme, amino acid sequence calculation, x * 50270, mature enzyme, amino acid sequence calculation); 55970 Da (x * 55970, unmodified enzyme, amino acid sequence calculation, x * 50270, mature enzyme, amino acid sequence calculation)
pH optimum: 6 (assay at)
Temperature optimum: 30 °C (assay at)
pI: 6.1 (sequence calculation); 6.6 (sequence calculation, mature protein)
Cloning: genomic organization analysis, expression of C-terminally His-tagged enzyme in Escherichia coli strain BL21(DE3)
Names used: BnSGT1; enzyme belongs to the serine carboxypeptidase-like family of acyltransferases; UDP-Glc:B. napus sinapate glucosyltransferase; UDP-glucose:B. napus sinapate glucosyltransferase

Milkowski, C.; Baumert, A.; Strack, D. Cloning and heterologous expression of a rape cDNA encoding UDP-glucose:sinapate glucosyltransferase (2000), Planta, 211, 883-886.
Organisms: Brassica napus
Protein: BnaC05g30670D (Q9FYU7) (SGT1)
Natural substrates and products: UDP-alpha-D-glucose + sinapate -> UDP + 1-O-sinapoyl-beta-D-glucose
Substrates and products: recombinant enzyme shows a broad substrate specificity, indole-3-acetate, 4-hydroxybenzoate, and salicylate are no substrates; UDP-alpha-D-glucose + 4-coumarate -> UDP + 1-O-(4-coumaroyl)-beta-D-glucose (13% activity compared to sinapate); UDP-alpha-D-glucose + cinnamate -> UDP + 1-O-cinnamoyl-beta-D-glucose (20% activity compared to sinapate); UDP-alpha-D-glucose + ferulate -> UDP + 1-O-feruloyl-beta-D-glucose (17% activity compared to sinapate); UDP-alpha-D-glucose + sinapate -> UDP + 1-O-sinapoyl-beta-D-glucose (best substrate); UDP-glucose + caffeate -> UDP + 1-caffeoyl-D-glucose (10% activity compared to sinapate)
Specific activity: 0.018 µmol/min/mg (recombinant enzyme, substrate sinapate)
Source tissue: cotyledon (from 3-days-old seedlings); seedling
Subunits: x * 55970, amino acid sequence calculation, mass spectrometry
Molecular weight: 55970 Da (x * 55970, amino acid sequence calculation, mass spectrometry)
pH optimum: 6 (assay at)
Temperature optimum: 30 °C (assay at)
pI: 6.1 (sequence calculation)
Cloning: construction of a cDNA library, DNA and amino acid sequence determination and analysis, functional expression in Escherichia coli strain M15 as soluble protein
Names used: SGT; UDP-glucose:sinapate glucosyltransferase

Huesken, A.; Baumert, A.; Milkowski, C.; Becker, H.C.; Strack, D.; Moellers, C. Resveratrol glucoside (Piceid) synthesis in seeds of transgenic oilseed rape (Brassica napus L.) (2005), Theor. Appl. Genet., 111, 1553-1562.
Organisms: Brassica napus
Cloning: stilbene synthase gene isolated from Vitis vinifera L. is cloned under control of the seed-specific napin promotor and introduced into Brassica napus L. by Agrobacterium-mediated co-transformation together with a ds-RNA-interference construct deduced from the sequence of UDP-glucose:sinapate glucosyltransferase (BnSGT1)
Names used: BnSGT1

Sinlapadech, T.; Stout, J.; Ruegger, M.O.; Deak, M.; Chapple, C. The hyper-fluorescent trichome phenotype of the brt1 mutant of Arabidopsis is the result of a defect in a sinapic acid:UDPG glucosyltransferase (2007), Plant J., 49, 655-668.
Organisms: Arabidopsis thaliana
Protein: L. Heynh.
Natural substrates and products: the hyper-fluorescent trichome phenotype of the brt1 mutant of Arabidopsis is the result of a defect in a sinapic acid:UDPG glucosyltransferase
Source tissue: leaf
Names used: sinapic acid:UDPG glucosyltransferase

Meissner, D.; Albert, A.; Boettcher, C.; Strack, D.; Milkowski, C. The role of UDP-glucose:hydroxycinnamate glucosyltransferases in phenylpropanoid metabolism and the response to UV-B radiation in Arabidopsis thaliana (2008), Planta, 228, 663-674.
Organisms: Arabidopsis thaliana
Protein: UGT84A2 (Q9LVF0)
Natural substrates and products: UDP-alpha-D-glucose + sinapate -> UDP + 1-O-sinapoyl-beta-D-glucose
Source tissue: leaf (low activity in mature leaves); seed; seedling
pH optimum: 6 (assay at)
Temperature optimum: 30 °C (assay at)
Cloning: binary plasmid constructs for transformation of Arabidopsis are introduced into Agrobacterium tumefaciens by electroporation, plants are transformed by the floral dip method, for selection of transgenic plants T1 seeds are surface-sterilized in 70% ethanol for 2 min followed by a mixture of Tween 20 and sodium hypochloride for 10 min, seeds are rinsed thoroughly with sterile water and after swelling over night at 4°C plated on modified MS medium supplemented with carbenicillin and kanamycin, after scoring the development of antibiotic damage symptoms for 14 days post treatment, kanamycin resistant plants are transferred; binary plasmid constructs for transformation of Arabidopsis are introduced into Agrobacterium tumefaciens by electroporation, plants are transformed by the floral dip method, for selection of transgenic plants T1 seeds are surface-sterilized in 70% ethanol for 2 min followed by a mixture of Tween 20 and sodium hypochloride for 10 min, seeds are rinsed thoroughly with sterile water and after swelling over night at 4°C plated on modified MS medium supplemented with carbenicillin and kanamycin, after scoring the development of antibiotic damage symptoms for 14 days post treatment, kanamycin resistant plants are transferred; binary plasmid constructs for transformation of Arabidopsis are introduced into Agrobacterium tumefaciens by electroporation, plants are transformed by the floral dip method, for selection of transgenic plants T1 seeds are surface-sterilized in 70% ethanol for 2 min followed by a mixture of Tween 20 and sodium hypochloride for 10 min, seeds are rinsed thoroughly with sterile water and after swelling over night at 4°C plated on modified MS medium supplemented with carbenicillin and kanamycin, after scoring the development of antibiotic damage symptoms for 14 days post treatment, kanamycin resistant plants are transferred; binary plasmid constructs for transformation of Arabidopsis are introduced into Agrobacterium tumefaciens by electroporation, plants are transformed by the floral dip method, for selection of transgenic plants T1 seeds are surface-sterilized in 70% ethanol for 2 min followed by a mixture of Tween 20 and sodium hypochloride for 10 min, seeds are rinsed thoroughly with sterile water and after swelling over night at 4°C plated on modified MS medium supplemented with carbenicillin and kanamycin, after scoring the development of antibiotic damage symptoms for 14 days post treatment, kanamycin resistant plants are transferred

Mittasch, J.; Mikolajewski, S.; Breuer, F.; Strack, D.; Milkowski, C. Genomic microstructure and differential expression of the genes encoding UDP-glucose:sinapate glucosyltransferase (UGT84A9) in oilseed rape (Brassica napus) (2010), Theor. Appl. Genet., 120, 1485-1500.
Organisms: Brassica napus var. napus
Protein: C1L318, C1L319, C1L320, C1L321, BnaC05g30670D (Q9FYU7) (C1L318: UGT84A9a, gene locus belongs to sequence type 1, genome harbours 4 distinct gene loci; cv. Express; C1L319: UGT84A9b, gene locus belongs to sequence type 1, genome harbours 4 distinct gene loci; cv. Express; C1L320: UGT84A9c, gene locus belongs to sequence type 2, genome harbours 4 distinct gene loci; cv. Express; C1L321: UGT84A9d, gene locus belongs to sequence type 2, genome harbours 4 distinct gene loci; cv. Express; BnaC05g30670D (Q9FYU7): UGT84A9-1, sequence type 1; cv. Express)
Natural substrates and products: UDP-alpha-D-glucose + sinapate -> UDP + 1-O-sinapoyl-beta-D-glucose
Function: physiological function (key enzyme for sinapate ester biosynthesis, the glucosyltransferase UGT84A9 catalyzes the formation of 1-O-sinapoyl-D-glucose, which feeds as acyl donor into a broad range of accumulating sinapate esters, including the major antinutritive seed component sinapoylcholine (sinapine))
Expression: the genomic microstructures reveal the presence of several transposon-derived sequence elements at all 4 UGT84A9 loci which underlie increased reorganization, weakly expressed sequence type 2 orthologs UGT84A9c and d in the Brassica genomes might indicate that these gene copies are necessary for genetic robustness; up-regulated (Brassicus napus harbors 2 distinguishable sequence types of the UGT84A9 gene designated as UGT84A9-1 and UGT84A9-2, UGT84A9-1 is the predominantly expressed variant, which is significantly up-regulated during the seed filling phase, when sinapate ester biosynthesis exhibits strongest activity)
Localisation: cytoplasm
Source tissue: flower; seed (at cotyledon stage and at well-developed mature embryo stage); seedling (2-day-old)
pH optimum: 6 (assay at)
Temperature optimum: 30 °C (assay at)
Cloning: heterologous expression in Escherichia coli strain BL21
Application: agriculture (the genes encoding this enzyme are considered as potential targets for molecular breeding of low sinapine oilseed rape)
Names used: SGT; UDP-glucose:sinapate glucosyltransferase; UGT84A9

Wolfram, K.; Schmidt, J.; Wray, V.; Milkowski, C.; Schliemann, W.; Strack, D. Profiling of phenylpropanoids in transgenic low-sinapine oilseed rape (Brassica napus) (2010), Phytochemistry, 71, 1076-1084.
Organisms: Brassica napus
Protein: cultivar Drakkar
Substrates and products: UDP-glucose + sinapate -> UDP + 1-O-(E)-sinapoyl-beta-D-glucose
Function: malfunction (silencing the gene of UDP-glucose:sinapate glucosyltransferase (UGT84A9) reduces the anti-nutritive properties of the seeds by lowering the content of the major seed component sinapine (sinapoylcholine) and various minor sinapate esters. Silencing of UGT84A9 gene expression disrupt the metabolic flow through sinapoylglucose and alters the amounts and nature of the phenylpropanoid endproducts)
Source tissue: seed
Names used: UDP-glucose:sinapate glucosyltransferase,; UGT84A9

Hettwer, K.; Boettcher, C.; Frolov, A.; Mittasch, J.; Albert, A.; von Roepenack-Lahaye, E.; Strack, D.; Milkowski, C. Dynamic metabolic changes in seeds and seedlings of Brassica napus (oilseed rape) suppressing UGT84A9 reveal plasticity and molecular regulation of the phenylpropanoid pathway (2016), Phytochemistry, 124, 46-57.
Organisms: Brassica napus
Protein: BnaC05g30670D (Q9FYU7) (gene UGT84A9)
Function: malfunction (suppression of the key biosynthetic enzyme UDP-glucose:sinapic acid glucosyltransferase (UGT84A9) inhibits the biosynthesis of sinapine (sinapoylcholine), the major phenolic component of seeds. Suppression of the major sink pathway of sinapic acid impacts the metabolome of developing seeds and seedlings in UGT84A9-suppressing (UGT84A9i) lines, massive alterations become evident in late stages of seed development affecting the accumulation levels of 58 secondary and 7 primary metabolites, e.g. decreased amounts of various hydroxycinnamic acid esters, and increased formation of sinapic and syringic acid glycosides, overview. Suppression of UGT84A9 under control of the seed-specific NAPINC promoter is maintained in cotyledons during the first two weeks of seedling development and associated with a reduced and delayed transformation of sinapine into sinapoylmalate); physiological function (the enzyme is involved in glycosylation and beta-oxidation as metabolic detoxification strategies to bypass intracellular accumulation of sinapic acid. Feedback regulation of hydroxycinnamic acid biosynthesis)
Source tissue: seed; seedling
Variants: construction of UGT84A9-suppressing (UGT84A9i) lines, suppression of UGT84A9 under control of the seed-specific NAPINC promoter is maintained in cotyledons during the first two weeks of seedling development. Compared to the wild-type, the UGT84A9i lines display a dramatically altered metabolic phenotype during late seed and early seedling development, in both UGT84A9i lines, the level of sinapine is reduced to about 50% of the wild type level, overview. Determination of metabolite levels in four developmental stages of wild-type and mutants subjected to hierarchical cluster analysis reveal seven metabolite groups
Cloning: gene UGT84A9, semi-quantitative RT-PCR, enzyme expression analysis
Names used: UDP-glucose:sinapic acid glucosyltransferase; UGT84A9

Chen, Y.; Xu, Z.; Xiong, A. Identification and characterization of DcUSAGT1, a UDP-glucose sinapic acid glucosyltransferase from purple carrot taproots (2016), PLoS ONE, 11, e0154938 .
Organisms: Daucus carota, Daucus carota subsp. sativus
Protein: non-purple carrot cultivars Kurodagosun, Sanhongliucun, and Junchuanhong [Daucus carota]; var. atrorubens, purple carrot cultivars Deep purple, Purple68, and Tianzi2-hao [Daucus carota subsp. sativus]
Natural substrates and products: UDP-alpha-D-glucose + sinapate -> UDP + 1-O-sinapoyl-beta-D-glucose [Daucus carota, Daucus carota subsp. sativus]
KM: 0.59 mM for sinapate (pH 7.0, 30°C, recombinant enzyme) [Daucus carota, Daucus carota subsp. sativus]
kcat: 0.04 s-1 for sinapate (pH 7.0, 30°C, recombinant enzyme) [Daucus carota, Daucus carota subsp. sativus]
kcat/KM: 0.068 mM-1 s-1 for sinapate (pH 7.0, 30°C, recombinant enzyme) [Daucus carota, Daucus carota subsp. sativus]
Function: evolution (the enzyme belongs to the glycosyltransferase-B type superfamily) [Daucus carota, Daucus carota subsp. sativus]; metabolism (in the 1-O-sinapoylglucose biosynthesis pathway, Sinapic acid and UDP-glucose act as potential substrates for the UDP-glucose: sinapic acid glucosyltransferase, which catalyzes the transfer of glucose moiety from UDP-glucose to the 1-O-position of sinapic acid) [Daucus carota, Daucus carota subsp. sativus]; physiological function (UDP-glucose: sinapic acid glucosyltransferase (USAGT1) from Daucus carota may influence anthocyanin biosynthesis of purple carrot taproots, DcUSAGT1 may play important roles in the stability of anthocyanin accumulation) [Daucus carota, Daucus carota subsp. sativus]
Source tissue: root (crude enzyme extracted from the purple carrot taproots rather than non-purple carrot taproots exhibits USAGT activity. Expression profiles of the enzyme in the three non-purple carrot cultivars Kurodagosun, Sanhongliucun, and Junchuanhong, quantitative real-time PCR expression analysis, overview) [Daucus carota]; root (crude enzyme extracted from the purple carrot taproots rather than non-purple carrot taproots exhibits USAGT activity. Expression profiles of the enzyme in the three purple carrot cultivars Deep purple, Purple68, and Tianzi2-hao, quantitative real-time PCR expression analysis, overview) [Daucus carota subsp. sativus]
Subunits: x * 54550, sequence calculation [Daucus carota, Daucus carota subsp. sativus]
pH optimum: 7 (recombinant enzyme) [Daucus carota, Daucus carota subsp. sativus]
pH range: 6-8.5 (over 70% of maximal activity at pH 6.0-7.5, 30% at pH 8.5, inactive at pH 9.0) [Daucus carota, Daucus carota subsp. sativus]
Temperature optimum: 30 °C (recombinant enzyme) [Daucus carota, Daucus carota subsp. sativus]
Temperature range: 20-40 °C (over 40% of maximal activity at 20-40°C, inactivation at 50°C) [Daucus carota, Daucus carota subsp. sativus]
Cloning: gene DcUSAGT1, sequence comparisons, the expression levels of DcUSAGT1 gene in the purple carrot taproots may be higher than those in non-purple carrot taproots, quantitative real-time PCR expression analysis, recombinant expression of His-tagged DcUSAGT1 in Escherichia coli strain BL21(DE3) [Daucus carota, Daucus carota subsp. sativus]
Purification: recombinant His-tagged DcUSAGT1 from Escherichia coli strain BL21(DE3) by nickel affinity chromatography and desalting gel filtration [Daucus carota, Daucus carota subsp. sativus]
Names used: DcUSAGT1 [Daucus carota, Daucus carota subsp. sativus]; UDP-glucose: sinapic acid glucosyltransferase [Daucus carota, Daucus carota subsp. sativus]; USAGT [Daucus carota, Daucus carota subsp. sativus]

Kajla, S.; Mukhopadhyay, A.; Pradhan, A. Development of transgenic Brassica juncea lines for reduced seed sinapine content by perturbing phenylpropanoid pathway genes (2017), PLoS ONE, 12, e0182747 .
Organisms: Brassica juncea
Protein: A0A0M3PZA4 (cv. Varuna)
Natural substrates and products: UDP-alpha-D-glucose + sinapate -> UDP + 1-O-sinapoyl-beta-D-glucose
Function: metabolism (SGT and SCT, encoding enzymes UDP-glucose: sinapate glucosyltransferase and sinapoylglucose: choline sinapoyltransferase, respectively, are involved in the final two steps of sinapine biosynthetic pathway. Comparison of the two enzymes, overview); in-silico structural analysis and molecular docking. Three dimensional structure and binding mode of sinapate with SGT enzyme, overview
Source tissue: seed (expression analysis of SGT gene measured at different stages of seed development)
Variants: two genes are isolated from Brassica juncea and eight silencing constructs are developed using three different RNA silencing approaches viz. antisense RNA, RNAi and artificial microRNA. Transgenics in Brassica juncea are developed following Agrobacterium-mediated transformation. From a total of 1232 independent T0 transgenic events obtained using eight silencing constructs, 25 homozygous lines showing single gene inheritance are identified in the T2 generation. Reduction of seed sinapine content in these lines range from 15.8% to 67.2% compared to wild-type. Development of suppression constructs for SGT, development of silencing constructs for SGT genes viz. antisense RNA (BjSGTAS for SGT), RNAi (BjSGTRNAi for SGT), and artificial microRNA (BjSGTamiR38 and BjSGTamiR40 for SGT), genetic analysis of T2 transgenics and establishment of homozygous lines
pH optimum: 7 (assay at)
Temperature optimum: 30 °C (assay at)
Cloning: gene SGT, recombinant expression of full-length enzyme in Brassica juncea via Agrobacterium tumefaciens mediated transformation
Names used: BjSGT; SGT; SGT enzyme; UDP-glucose: sinapate glucosyltransferase